Actin cytoskeleton regulation pathway is enriched in SYK targets in the MCF7 and MDA231 breast cancer cell lines
Comparison of SYK Signaling Networks Reveals the Potential Molecular Determinants of Its Tumor-Promoting and Suppressing Functions. Marion Buffard, et al. Biomolecules. 2021 Feb;11(2):308. PMC7923165, F3

The actin cytoskeleton regulation pathway is enriched in SYK targets in the MCF7 and MDA231 breast cancer cell lines. Representation of the KEGG signaling pathway; SYK targets from the different datasets are in different colors, as indicated in the box (step 2 of the workflow described in B).

Candidate Homo sapiens genes, from OCR of the figure and alias matching: INS, F2, DOCK1, APC, RHO, PXN, VCL, GSN
